MNXR201493: reaction in the MetaNetX namespace

Reaction: (9Z)-hexadecenoyl-[ACP] (MNXM1090227) + L-lysyl-[protein] (MNXM1091310) = holo-[ACP] (MNXM1091285) + N(6)-[(9Z)-hexadecenoyl]-L-lysyl-[protein] (MNXM1563345)
Not balanced or not checked.
Compounds:
- (9Z)-hexadecenoyl-[ACP] (MNXM1090227; rheaG:10800)
- L-lysyl-[protein] (MNXM1091310; rheaG:9752)
- holo-[ACP] (MNXM1091285; rheaG:9685)
- N(6)-[(9Z)-hexadecenoyl]-L-lysyl-[protein] (MNXM1563345; rheaG:17945)

The same reaction in each source database:
- Rhea 70651: (9Z)-hexadecenoyl-[ACP] + L-lysyl-[protein] = N(6)-[(9Z)-hexadecenoyl]-L-lysyl-[protein] + holo-[ACP] + H(+)
